ZNF790 (Homo sapiens): relations recorded in Comparative Toxicogenomics Database

ZNF790 is affected by Lactic Acid [PMID 30851411]; acrolein [PMID 32699268]; alpha-pinene [PMID 32699268]; benzo[a]pyrene [PMID 27901495]; ozone [PMID 32699268]; volatile organic compound [PMID 32699268].